iEKO11_1354: Transport Outer Membrane Porin
Organism: Escherichia coli KO11FL
21 reactions and 6 genes.

- Isocitrate [extracellular space] <=> Isocitrate [periplasm]. Citrate transport via diffusion extracellular to periplasm, encoded by EKO11_3566 or EKO11_2437 or EKO11_1540. MetaNetX MNXR100788.
- 3-Phospho-D-glycerate [extracellular space] <=> 3-Phospho-D-glycerate [periplasm]. 3 Phospho D glycerate transport via diffusion extracellular to periplasm, encoded by EKO11_3566 or EKO11_2437 or EKO11_1540. MetaNetX MNXR94974.
- L Cystine [extracellular space] <=> L Cystine [periplasm]. L cystine transport via diffusion extracellular to periplasm, encoded by EKO11_3566 or EKO11_2437 or EKO11_1540. MetaNetX MNXR97004.
- Oxaloacetate [extracellular space] <=> Oxaloacetate [periplasm]. Oxaloacetate transport via diffusion extracellular to periplasm (EC 5.3.2.2), encoded by EKO11_2437 or EKO11_3566 or EKO11_1540. MetaNetX MNXR102100.
- Tetrathionate [extracellular space] <=> Tetrathionate [periplasm]. Tetrathionate transport via diffusion extracellular to periplasm, encoded by EKO11_3566 or EKO11_2437 or EKO11_1540. MetaNetX MNXR104796.
- Salmochelin-SX [extracellular space] <=> Salmochelin-SX [periplasm]. Salmochelin SX via diffusion extracellular to periplasm, encoded by EKO11_3566 or EKO11_2437 or EKO11_1540. MetaNetX MNXR104262.
- Cis-Aconitate [extracellular space] <=> Cis-Aconitate [periplasm]. Cisaconitat transport via diffusion extracellular to periplasm, encoded by EKO11_3566 or EKO11_2437 or EKO11_1540. MetaNetX MNXR95381.
- Aminoimidazole-riboside [extracellular space] <=> Aminoimidazole-riboside [periplasm]. Aminoimidazole riboside transport via diffusion extracellular to periplasm, encoded by EKO11_3566 or EKO11_2437 or EKO11_1540. MetaNetX MNXR95648.
- D-Tagatose [extracellular space] <=> D-Tagatose [periplasm]. D Tagatose transport via diffusion extracellular to periplasm, encoded by EKO11_3566 or EKO11_2437 or EKO11_1540. MetaNetX MNXR104707.
- Deoxyribose [extracellular space] <=> Deoxyribose [periplasm]. Deoxyribose transport via diffusion extracellular to periplasm, encoded by EKO11_3566 or EKO11_2437 or EKO11_1540. MetaNetX MNXR97783.
- D Galactosamine [extracellular space] <=> D Galactosamine [periplasm]. D Galactosamine transport transport via diffusion extracellular to periplasm, encoded by EKO11_3566 or EKO11_2901 or EKO11_2437 or EKO11_1540. MetaNetX MNXR99933.
- Salicin [extracellular space] <=> Salicin [periplasm]. Salicin transport transport via diffusion extracellular to periplasm, encoded by EKO11_3566 or EKO11_2901 or EKO11_2437 or EKO11_1540. MetaNetX MNXR104264.
- Salicin [periplasm] => Salicin [cytosol]. Salicin transport via permease, encoded by EKO11_2282. MetaNetX MNXR104264.
- D-Glycerate 2-phosphate [extracellular space] <=> D-Glycerate 2-phosphate [periplasm]. D Glycerate 2 phosphate transport via diffusion extracellular to periplasm, encoded by EKO11_3566 or EKO11_2437 or EKO11_1540. MetaNetX MNXR94826.
- Formamide [extracellular space] <=> Formamide [periplasm]. Formamide transport via diffusion extracellular to periplasm, encoded by EKO11_3566 or EKO11_2437 or EKO11_1540. MetaNetX MNXR99611.
- Sucrose [periplasm] => Sucrose [cytosol]. Sucrose transport via permease, encoded by EKO11_1357. MetaNetX MNXR104641.
- 2-Aminoethylphosphonate [extracellular space] <=> 2-Aminoethylphosphonate [periplasm]. AEP transport via diffusion extracellular to periplasm, encoded by EKO11_3566 or EKO11_2437 or EKO11_1540. MetaNetX MNXR95499.
- Cellobiose [extracellular space] <=> Cellobiose [periplasm]. Cellobiose transport transport via diffusion extracellular to periplasm, encoded by EKO11_3566 or EKO11_2901 or EKO11_2437 or EKO11_1540. MetaNetX MNXR96760.
- Cellobiose [periplasm] => Cellobiose [cytosol]. Cellobiose transport via permease, encoded by EKO11_2282. MetaNetX MNXR96760.
- Raffinose [extracellular space] <=> Raffinose [periplasm]. Raffinose transport transport via diffusion extracellular to periplasm, encoded by EKO11_3566 or EKO11_2901 or EKO11_2437 or EKO11_1540. MetaNetX MNXR103418.
- 3 Hydroxyphenylacetic acid [extracellular space] <=> 3 Hydroxyphenylacetic acid [periplasm]. 3 hydroxyphenylacetic acid transport via diffusion extracellular to periplasm, encoded by EKO11_3566 or EKO11_2901 or EKO11_2437 or EKO11_1540. MetaNetX MNXR94986.

Genes: EKO11_3566, EKO11_2437, EKO11_1540, EKO11_2901, EKO11_1357, EKO11_2282